L-arginine biosynthesis in Trametes hirsuta (White-rot fungus) (Coriolus hirsutus)

Class: Amino-acid biosynthesis

Sub-pathway: L-arginine from L-ornithine and carbamoyl phosphate
Step 1 of 3: Ornithine carbamoyltransferase, mitochondrial, UniProt P78605, EC 2.1.3.3
  carbamoyl phosphate + L-ornithine = L-citrulline + phosphate + H(+) [RHEA:19513]
  Location: Mitochondrion matrix
